Reaction: 7,7',9,9'-tetra-cis-lycopene = 7,9,9'-tri-cis-neurosporene
Not balanced or not checked.

The same reaction in each source database:
- ModelSEED: 7,9,9'-tricis-Neurosporene = 2 H+ + 7,9,7',9'-Tetra-cis-lycopene

Names: RXN1F-434; reac_1198; rxn1464_p

Source identifiers: ModelSEED rxn31007, ModelSEED rxn33300
MetaNetX MNXR179572
